Ligand: Vwf
Organism: Mus musculus
Protein name: von Willebrand factor

Receptors in cell-cell communication lists:
- Gp1ba (Platelet glycoprotein Ib alpha chain): listed by Baccin 2020, Cain 2020, CellTalkDB, ConnectomeDB2025, NicheNet v1, Skelly 2018; inferred from the human pair; ecm ligand; curators' verdict: not expressed; PMID 15381249, 22102188, 12087105, 12183630, 6336654
- Tnfrsf11b (Tumor necrosis factor receptor superfamily member 11B): listed by Baccin 2020, Cain 2020, CellTalkDB, LIANA mouse consensus, NicheNet v1, Skelly 2018; predicted; ecm ligand; curators' verdict: correct; PMID 19758994, 15799029
- Itga2b (Integrin alpha-IIb): listed by Cain 2020, CellTalkDB, ConnectomeDB2025, NicheNet v1, Skelly 2018; inferred from the human pair; PMID 20539912, 1737795
- Selp (P-selectin): listed by Baccin 2020, Cain 2020, ConnectomeDB2025, LIANA mouse consensus, Skelly 2018; inferred from the human pair; ecm ligand; curators' verdict: irrelevant; PMID 16418330
- Gp9 (Platelet glycoprotein IX): listed by CellTalkDB, ConnectomeDB2025, NicheNet v1; inferred from the human pair; PMID 15381249, 12361948
- Itga2b+Itgb3: listed by Baccin 2020, CellChatDB v2, LIANA mouse consensus; VWF signalling; ecm-receptor; KEGG: mmu04512; secreted ligand; curators' verdict: correct; PMID 16988024
- Itga4 (Integrin alpha-4): listed by CellTalkDB, ConnectomeDB2025, LIANA mouse consensus; inferred from the human pair; PMID 9079671, 10816592
- Itgav (Integrin alpha-V): listed by CellTalkDB, ConnectomeDB2025, NicheNet v1; inferred from the human pair; PMID 29866817, 18927433
- Itgav+Itgb3: listed by Baccin 2020, CellChatDB v2, LIANA mouse consensus; VWF signalling; ecm-receptor; KEGG: mmu04512; secreted ligand; curators' verdict: correct; PMID 16988024
- Itgb3 (Integrin beta-3): listed by CellTalkDB, ConnectomeDB2025, NicheNet v1; inferred from the human pair; PMID 29866817, 7505120, 1737795, 18927433
- Lrp1 (Prolow-density lipoprotein receptor-related protein 1): listed by CellTalkDB, ConnectomeDB2025, LIANA mouse consensus; inferred from the human pair; PMID 22234691
- Stab2 (Stabilin-2): listed by CellTalkDB, ConnectomeDB2025, LIANA mouse consensus; PMID 30124466
- Gp1bb (Platelet glycoprotein Ib beta chain): listed by CellTalkDB, NicheNet v1; PMID 15381249
- Gp5 (Platelet glycoprotein V): listed by CellTalkDB, NicheNet v1; PMID 15381249
- Itga9 (Integrin alpha-9): listed by ConnectomeDB2025, LIANA mouse consensus; inferred from the human pair; PMID 10816592
- Itgb1 (Integrin beta-1): listed by ConnectomeDB2025, LIANA mouse consensus; inferred from the human pair; PMID 10816592
- Scara5 (Scavenger receptor class A member 5): listed by ConnectomeDB2025, LIANA mouse consensus; inferred from the human pair; PMID 31126000
- Sirpa (Tyrosine-protein phosphatase non-receptor type substrate 1): listed by Cain 2020, LIANA mouse consensus
- Adamts13 (A disintegrin and metalloproteinase with thrombospondin motifs 13): listed by Ding 2016
- F8 (Coagulation factor VIII): listed by Ding 2016
- Gp1ba+Gp1bb: listed by LIANA mouse consensus
- Gp1ba+Gp1bb+Gp5+Gp9: listed by CellChatDB v2; VWF signalling; ecm-receptor; KEGG: mmu04512
- Itga2 (Integrin alpha-2): listed by CellTalkDB; PMID 20371742
- Itgb5 (Integrin beta-5): listed by NicheNet v1; predicted
- Map3k3 (Mitogen-activated protein kinase kinase kinase 3): listed by Ding 2016